(2S)-2-hydroxy-3-oxobutyl phosphate (cpd40048) in ModelSEED biochemistry

formula C4H7O6P, charge -2; SMILES CC(=O)[C@@H](O)COP(=O)([O-])[O-]; InChIKey OKYHYXLCTGGOLM-BYPYZUCNSA-L

Synonyms: (3S)-3-hydroxy-4-(phosphonatooxy)butan-2-one; 1-deoxy-L-glycero-tetrulose 4-phosphate(2-)

ChEBI 58830

Formed in:
- D-Ribulose5-phosphate => Formate + H+ + (2S)-2-hydroxy-3-oxobutyl phosphate (rxn49209)
Consumed in:
- 4--1-D-Ribitylamino-5-aminouracil + (2S)-2-hydroxy-3-oxobutyl phosphate => 2 H2O + Phosphate + 6-7-Dimethyl-8--1-D-ribityllumazine (rxn49747)